Candidate Homo sapiens genes, from OCR of the figure and alias matching: PTPN5

Caption: Schematic illustration of the biosynthetic pathway of amino acids. The abundance of aromatic ring containing amino acids is lower relative to other amino acids. The average abundance of the aromatic ring containing amino acid, Trp, is the lowest amongst others that are biosynthesized via phosphoenolpyruvate and erythrose 4-phosphate. Similarly, the abundance of Cys is relatively low compared to other amino acids. Ser is biosynthesized from 3-phosphoglycerate and Ser is subsequently used to produce Gly and Cys amino acids. The abundance of Cys is lower relative to Gly, suggesting the existence of allosteric feed-back inhibition of the biosynthesis of Cys by Ser
Paper: The molecular mass and isoelectric point of plant proteomes. Tapan Kumar Mohanta, et al. BMC Genomics. 2019;20:631. PMC6681478, F7
Pathway figure: Schematic illustration of the biosynthetic pathway of amino acids
